1,2,3,4,6,7-hexachlorinated naphthalene
Rattus norvegicus, Comparative Toxicogenomics Database, MeSH C412791

1,2,3,4,6,7-hexachlorinated naphthalene results in increased activity of protein:
- Cyp1a1, Cyp1a2 (PMID 22813907)
